Regulator: FGFR4
Type: protein
Organism: Homo sapiens
Identifier: P22455
Protein name: Fibroblast growth factor receptor 4

Targets:
- FGFR4 up-regulates FGFR4 by phosphorylation at Tyr642, Tyr643. PMID 18670643
- FGFR4 up-regulates the activity of FGFR4 by phosphorylation at Tyr754. PMID 8576110
- FGFR4 up-regulates the activity of FRS2 by phosphorylation. PMID 9182757
- FGFR4 up-regulates the activity of GLO1 by phosphorylation at Tyr136. PMID 34838714
- FGFR4 up-regulates the activity of STAT1 by phosphorylation at Tyr701. PMID 10918587
- FGFR4 up-regulates the activity of STAT3 by phosphorylation at Tyr705. PMID 10918587
- FGFR4 down-regulates the activity of STK4 by phosphorylation. PMID 30903103